Schematic of anti-EMT pathway of Rb1
Ginsenoside Rb1 inhibits hypoxia-induced epithelial-mesenchymal transition in ovarian cancer cells by regulating microRNA-25. Dan Liu, et al. Exp Ther Med. 2017 Oct;14(4):2895-2902. PMC5590044, F6

Schematic of anti-EMT pathway of Rb1. Based on the present study, Rb1 blocked hypoxia-induced EMT in ovarian cancer cells by releasing the suppression of miR-25 on EP300 to sustain E-cadherin expression. EMT, epithelial-mesenchymal transition; miR, microRNA.

Text mining of the figure suggests these Homo sapiens genes: RB1, EP300, CDH1
Text mining of the figure suggests these Mus musculus genes: Rb1, Ep300, Cdh1
